Organism: Homo sapiens

Regulation collected from pathway and interaction resources:
CCNT1+CDK9 complex inhibits [this gene product] [SIGNOR; PMID 17135274]
CREB1 (Cyclic AMP-responsive element-binding protein 1) activates [this gene product] [SPIKE; PMID 20864035]
MYC (Myc proto-oncogene protein) inhibits [this gene product] [SPIKE; PMID 17093053]
SGK1 (Serine/threonine-protein kinase Sgk1) inhibits [this gene product] [SIGNOR, iPTMnet; PMID 25817867]
Signalling regulators without a cited paper, each acts on [this gene product]: TRIM24 [PhosphoPoint]
AR (Androgen receptor) regulates transcription of [this gene product] [HTRIdb; PMID 20610535]
FOXP3 (Forkhead box protein P3) regulates transcription of [this gene product] [HTRIdb; PMID 20554955]
Binding partners, no direction known: AFF1 [DIP, HINT, HPRD, IntAct; PMID 23260655, 14603337, 21729782]; AFF4 [HINT, SPIKE; PMID 20153263, 21729782, 21873227]; ALKBH4 [HINT, HuRI, IntAct; PMID 23145062, 32296183]; APPBP2 [HPRD, HuRI, IntAct, SPIKE; PMID 16189514, 32296183]; BCOR [DIP, HINT, HPRD, SPIKE; PMID 23260655, 12776190, 32954361, 16713569]; CBX8 [DIP, HINT, HPRD; PMID 23260655, 11313972, 11439343]; DOT1L [BioGRID, DIP, HINT, IntAct, Lit-BM-17, SPIKE; PMID 17332896, 23260655, 16636056, 20153263, 20203130, 25921540, 26496610, 20431927, 20854876, 21873227, 21896721, 25417107]; EEF1A1 [HPRD, SPIKE; PMID 16169070]; FAM9A [HINT, HuRI, IntAct; PMID 33961781, 32296183]; H3-3B [HINT, Lit-BM-17; PMID 25417107]; LRIF1 [HPRD, SPIKE; PMID 16169070]; MCM6 [HPRD, SPIKE; PMID 16189514]; MIIP [HINT, HuRI, IntAct; PMID 33961781, 32296183]; [this gene product] [HINT, HPRD; PMID 12776190, 25417107, 27105114, 30374167, 30385749, 33290558, 35409252, 35732209, 36949045]; PTN [HPRD, SPIKE; PMID 16169070, 16713569]

Intercellular roles and location: intracellular

Target: MLLT3
Identifier: P42568
Protein name: Protein AF-9